One subsystem of Escherichia coli str. B substr. BL21(DE3) (BioModels MODEL2408040002), a genome-scale metabolic model of Escherichia coli: 1 reaction and 1 gene.
The model assigns no subsystems; reactions are grouped by the KEGG pathway of their KEGG reaction, so a group may be only a fragment of its pathway.

reaction | equation | compartment | EC | gene rule | PMID
Aldehyde dehydrogenase (phenylacetaldehyde, NAD) | H2O + NAD+ + Phenylacetaldehyde ⇌ 2 H+ + NADH + Phenylacetic acid | cytosol | 1.2.1.39, 1.2.1.5 | feaB [ECD_01357] | -

Subsystem: Styrene degradation